ModE regulon
Pelodictyon phaeoclathratiforme BU-1, RegPrecise 3

Biological process: Molybdopterin biosynthesis
Effector: Molybdate
Regulator family: ModE
Regulator locus tag: Ppha_1986
Regulog: ModE - Chlorobiales
Regulator type: Transcription factor
Regulation mode: repressor (activator)
Size: 5 genes in 2 operons
Method: comparative genomics reconstruction; positions are relative to the first gene's start codon

Regulated operons:
Operon omp_mod-modA-modB
  Sites: TTCCGTTATATAATTTAGTAAACAACGTAT at -153 (score 5.6); TTTCGCTATATTTTTAAGGTAATAACGAAT at -41 (score 5.8)
  omp_mod (Ppha_1997): Predicted molybdenum transport TonB-dependent receptor
  modA (Ppha_1998): Molybdenum ABC transporter, periplasmic molybdenum-binding protein ModA (TC 3.A.1.8.1)
  modB (Ppha_1999): Molybdenum transport system permease protein ModB (TC 3.A.1.8.1)
Operon modX-modC
  Site: ATACGTTGTTTACTAAATTATATAACGGAA at -298 (score 5.6)
  modX (Ppha_1996): Predicted molybdate-binding protein
  modC (Ppha_1995): Molybdenum transport ATP-binding protein ModC (TC 3.A.1.8.1)
